Metabolism and Physiological Effects of Phenylacetylglycine (SMP0126858, PW128465)

Organism: Homo sapiens
Category: Metabolite Pathway / Metabolic

Description:
Phenylacetylglycine is an acyl glycine. Acyl glycines are normally minor metabolites of fatty acids. However, the excretion of certain acyl glycines is increased in several inborn errors of metabolism. In certain cases the measurement of these metabolites in body fluids can be used to diagnose disorders associated with mitochondrial fatty acid beta-oxidation. Acyl glycines are produced through the action of glycine N-acyltransferase (EC 2.3.1.13) which is an enzyme that catalyzes the chemical reaction:. acyl-CoA + glycine < -- > CoA + N-acylglycine. Phenylacetylglycine or PAG is a glycine conjugate of phenylacetic acid. Phenylacetic acid may arise from exposure to styrene (plastic) or through the consumption of fruits and vegetables. Phenylacetic acid is used in some perfumes, possessing a honey-like odour in low concentrations, and is also used in penicillin G production. PAG is a putative biomarker of phospholipidosis. Urinary PAG is elevated in animals exhibiting abnormal phospholipid accumulation in many tissues and may thus be useful as a surrogate biomarker for phospholipidosis. The presence of phenylacetylglycine in urine has been confirmed for dogs, rats and mice. However, the presence of this compound in human urine is controversial. GC-MS studies have not found this compound, while NMR studies claimed to have identified it. Glycine N-Phenylacetyltransferase is a mitochondrial acyltransferase which transfers the acyl group to the N-terminus of glycine (glycine + phenylacetyl-CoA = CoA + H+ + phenylacetylglycine). Can conjugate a multitude of substrates to form a variety of N-acylglycines. Phenylacetyl-CoA comes from the metabolism of phenylalanine.

Compounds and other labels in the diagram:
Coenzyme A; Fatty acid; Glycine; Hydrogen; Phenylacetyl-CoA; Phenylacetylglycine

References:
PMID 26317986, PMID 34986597, PMID 34755880, PMID 21167146, PMID 2283662, PMID 457678